Mir199a-2 (MGI:MGI:3618742)
GO-CAM causal activity model. Organism: Mus musculus.

Annotated activities:
- Mir199a-2 acts causally upstream of or within response to oxygen levels [PMID 18723672]
- Mir199a-2 acts causally upstream of or within ossification [PMID 25751060]
- Mir199a-2 acts causally upstream of or within negative regulation of fatty acid oxidation (occurs in cardiac muscle tissue) [PMID 24011070]
- Mir199a-2 acts causally upstream of or within cellular response to lipopolysaccharide [PMID 21247879]
- Mir199a-2 acts causally upstream of or within negative regulation of fatty acid oxidation [PMID 24011070]
- Mir199a-2 acts causally upstream of or within cellular response to amino acid stimulus (occurs in liver) [PMID 20548288]
- Mir199a-2 acts causally upstream of or within sensory perception of sound [PMID 23646144]
- Mir199a-2 acts causally upstream of or within cellular response to decreased oxygen levels [PMID 19147652]
- Mir199a-2 acts causally upstream of or within cellular response to hypoxia (occurs in cardiac muscle tissue) [PMID 24011070]
- Mir199a-2 acts causally upstream of or within cellular response to leukemia inhibitory factor [PMID 20439489]